# CRK (CRK proto-oncogene, adaptor protein)

Organism: Homo sapiens
Source: CollecTRI2
Regulator class: candidate transcription cofactor
Content: signed links from curated resources and from text mining of abstracts (ExTRI2); counts in brackets are statements of an increase or a decrease

Activated targets (41):
- MAPK8 (mitogen-activated protein kinase 8): ExTRI2 (14 up, 0 down); PMID 10777559, 9891069, 11432831, 12734187, 10618718, 10329689, 12193476, 9860979
- RAP1GAP (RAP1 GTPase activating protein): ExTRI2; PMID 10878015
- RECK (reversion inducing cysteine rich protein with kazal motifs): ExTRI2; PMID 16491114
- WASL (WASP like actin nucleation promoting factor): ExTRI2; PMID 15834156
- MAPK9 (mitogen-activated protein kinase 9): ExTRI2 (4 up, 0 down); PMID 10748058, 9122199, 10648385, 10464310
- RAP1A (RAP1A, member of RAS oncogene family): ExTRI2 (9 up, 1 down); PMID 19001122, 11175351, 25621495, 12006644, 12475948, 12432078, 16716258, 11835391 and 2 more
- CD274 (CD274 molecule): ExTRI2 (2 up, 0 down); PMID 29296536
- SNAI2 (snail family transcriptional repressor 2): ExTRI2; PMID 27027347
- GAB1 (GRB2 associated binding protein 1): ExTRI2; PMID 25816892
- MAP4K1 (mitogen-activated protein kinase kinase kinase kinase 1): ExTRI2; PMID 9891069
- PIK3R1 (phosphoinositide-3-kinase regulatory subunit 1): ExTRI2 (2 up, 0 down); PMID 10748058, 17848169
- CTTN (cortactin): ExTRI2; PMID 21339045
- SPP1 (secreted phosphoprotein 1): ExTRI2; PMID 33768715
- RABGEF1 (RAB guanine nucleotide exchange factor 1): ExTRI2; PMID 28790195
- NEDD9 (neural precursor cell expressed, developmentally down-regulated 9): ExTRI2; PMID 9366405, 22347397
- HCAR3 (hydroxycarboxylic acid receptor 3): ExTRI2; PMID 11309621
- MAPK1 (mitogen-activated protein kinase 1): ExTRI2 (3 up, 0 down); PMID 12894221, 8524249
- DOCK5 (dedicator of cytokinesis 5): ExTRI2; PMID 16472145, 19004829
- ARHGEF2 (Rho/Rac guanine nucleotide exchange factor 2): ExTRI2 (2 up, 0 down); PMID 15138850, 32873726
- FOS (Fos proto-oncogene, AP-1 transcription factor subunit): ExTRI2; PMID 27807028
- RHOQ (ras homolog family member Q): ExTRI2; PMID 11309621
- SRF (serum response factor): ExTRI2 (3 up, 0 down); PMID 12955073
- RAC1 (Rac family small GTPase 1): ExTRI2 (16 up, 0 down); PMID 27027347, 21339045, 9808620, 12475948, 12006644, 35676269, 15572663, 20637038 and 9 more
- CDC42 (cell division cycle 42): ExTRI2 (3 up, 0 down); PMID 15504743, 15834156
- RASGRF1 (Ras protein specific guanine nucleotide releasing factor 1): ExTRI2; PMID 36737758
- DOCK1 (dedicator of cytokinesis 1): ExTRI2 (4 up, 0 down); PMID 21339045, 20237902, 16491127, 27669437, 8657152, 19004829, 12393632, 18725541
- AKT1 (AKT serine/threonine kinase 1): ExTRI2 (10 up, 0 down); PMID 26250463, 29402794, 17686996, 10707082, 11369773, 19074029, 32005519, 18725541 and 5 more
- LRPAP1 (LDL receptor related protein associated protein 1): ExTRI2; PMID 32005519
- RHOA (ras homolog family member A): ExTRI2 (2 up, 0 down); PMID 27027347, 15326184
- IGF1R (insulin like growth factor 1 receptor): ExTRI2 (2 up, 0 down); PMID 28955980
- FN1 (fibronectin 1): ExTRI2; PMID 27027347
- CRKL (CRK like proto-oncogene, adaptor protein): ExTRI2; PMID 33561443, 26875746
- RAPGEF1 (Rap guanine nucleotide exchange factor 1): ExTRI2 (7 up, 0 down); PMID 32041892, 19074029, 16491127, 36737758, 15138850, 10318861, 32873726, 11607838 and 1 more
- ABL1 (ABL proto-oncogene 1, non-receptor tyrosine kinase): ExTRI2 (5 up, 0 down); PMID 16158059, 21602891, 26473374
- MYC (MYC proto-oncogene, bHLH transcription factor): ExTRI2; PMID 32147820
- GCKR (glucokinase regulator): ExTRI2 (3 up, 0 down); PMID 10648385
- SNAI1 (snail family transcriptional repressor 1): ExTRI2; PMID 27027347
- PTK2 (protein tyrosine kinase 2): ExTRI2; PMID 15598735
- CDT1 (chromatin licensing and DNA replication factor 1): ExTRI2; PMID 33768715
- CDH2 (cadherin 2): ExTRI2; PMID 27027347
- RIN1 (Ras and Rab interactor 1): ExTRI2; PMID 33768715

Repressed targets (8):
- CDH1 (cadherin 1): ExTRI2 (0 up, 2 down); PMID 25816892, 27027347
- CDKN2A (cyclin dependent kinase inhibitor 2A): ExTRI2; PMID 19737974
- COL1A1 (collagen type I alpha 1 chain): ExTRI2; PMID 31554784
- CTNND1 (catenin delta 1): ExTRI2 (1 up, 3 down); PMID 22848689, 21336985
- LAIR1 (leukocyte associated immunoglobulin like receptor 1): ExTRI2; PMID 29581031
- MIR126 (microRNA 126): ExTRI2 (1 up, 1 down); PMID 24480980
- MIR132 (microRNA 132): ExTRI2; PMID 35117808
- MMP2 (matrix metallopeptidase 2): ExTRI2 (1 up, 1 down); PMID 27027347, 16862147

Targets with no sign in the literature, given a positive sign by the database's default rules (20):
- BCAR1 (BCAR1 scaffold protein, Cas family member): ExTRI2; PMID 11181827, 9575907, 10674998, 22711540, 10799562, 24367162, 8662907
- CSN2 (casein beta): ExTRI2; PMID 11097834
- DOCK3 (dedicator of cytokinesis 3): ExTRI2; PMID 16472145
- DOCK4 (dedicator of cytokinesis 4): ExTRI2; PMID 16472145
- EFS (embryonal Fyn-associated substrate): ExTRI2; PMID 11867627
- EGFR (epidermal growth factor receptor): ExTRI2; PMID 8662907
- EPHA3 (EPH receptor A3): ExTRI2; PMID 11870224
- EPHA8 (EPH receptor A8): ExTRI2; PMID 10419455
- MMP1 (matrix metallopeptidase 1): ExTRI2; PMID 10618718
- NOLC1 (nucleolar and coiled-body phosphoprotein 1): ExTRI2; PMID 10799562, 8662907
- PEAK1 (pseudopodium enriched atypical kinase 1): ExTRI2; PMID 20534451
- PXN (paxillin): ExTRI2; PMID 19542491
- SHC1 (SHC adaptor protein 1): ExTRI2; PMID 8662907
- SLC2A4 (solute carrier family 2 member 4): ExTRI2; PMID 15258163
- SRC (SRC proto-oncogene, non-receptor tyrosine kinase): ExTRI2; PMID 28974561
- STAT5A (signal transducer and activator of transcription 5A): ExTRI2; PMID 11097834
- VCL (vinculin): ExTRI2; PMID 19542491
- WAS (WASP actin nucleation promoting factor): ExTRI2; PMID 15834156
- XYLT2 (xylosyltransferase 2): ExTRI2; PMID 9591773
- ZAP70 (zeta chain of T cell receptor associated protein kinase 70): ExTRI2; PMID 10419455
